PCDH15: pathway-derived functional interactions
Reactome functional interaction network. Organism: Homo sapiens.

PCDH15 is acted on by [activation] OTOG, OTOGL, STRC.
PCDH15 is acted on by [catalysis, same complex, shared input] CTNNB1.
PCDH15 is functionally linked, without direction, to [same complex, shared input] ACTA1, ACTA2, ACTB, ACTBL2, ACTC1, ACTG1, ACTG2, CDH23, CTNNA2.
PCDH15 is functionally linked, without direction, to [same complex] CAPZA1, CAPZA2, CAPZB, CASK, CIB2, CLIC5, CTNNA1, CTNNA3, CTNNAL1, EPB41L1, EPB41L3, EPS8, EPS8L2, ESPN, ESPNL, EZR, FSCN2, GRXCR1, GRXCR2, GSN, LHFPL5, MPP1, MSN, MYH9, MYO15A, MYO1C, MYO3A, MYO3B, MYO7A, PJVK, PLS1, RDX, RIPOR2, SPTAN1, SPTBN1, TMC1, TMC2, TMIE, TPRN, TRIOBP, TWF1, TWF2, USH1C, USH1G, WHRN, XIRP2.
PCDH15 is functionally linked, without direction, to [shared input] CDH1, CDH10, CDH11, CDH12, CDH13, CDH15, CDH16, CDH17, CDH18, CDH19, CDH20, CDH22, CDH24, CDH3, CDH4, CDH5, CDH6, CDH7, CDH8, CDH9, CDHR1, CDHR2, CELSR1, CELSR2, CELSR3, DCHS1, FAT1, FAT2, PCDH1, PCDH10, PCDH11X, PCDH11Y, PCDH12, PCDH20, PCDH7, PCDH8, PCDH9, PCDHA1, PCDHA10, PCDHA11, PCDHA12, PCDHA13, PCDHA2, PCDHA3, PCDHA4, PCDHA5, PCDHA6, PCDHA7, PCDHA8, PCDHA9, PCDHAC1, PCDHAC2, PCDHB1, PCDHB10, PCDHB11, PCDHB12, PCDHB13, PCDHB14, PCDHB15, PCDHB16, PCDHB2, PCDHB3, PCDHB4, PCDHB5, PCDHB6, PCDHB7, PCDHB8, PCDHGA1, PCDHGA10, PCDHGA11, PCDHGA12, PCDHGA2, PCDHGA3, PCDHGA5, PCDHGA6, PCDHGA7, PCDHGA8, PCDHGB1, PCDHGB2, PCDHGB4, PCDHGB6, PCDHGB7, PCDHGC3, PCDHGC4, PCDHGC5.